MNXR138848: Exchange reaction for myristoyl carnitine

Reaction: O-tetradecanoyl-(R)-carnitine (MNXM83844) [side 1] = O-tetradecanoyl-(R)-carnitine (MNXM83844) [side 2]
Mass and charge balanced. Transport between compartments.
Compounds:
- O-tetradecanoyl-(R)-carnitine (MNXM83844; chebi:84634), C21H41NO4, charge 0, SMILES CCCCCCCCCCCCCC(=O)O[C@H](CC(=O)[O-])C[N+](C)(C)C

The same reaction in each source database:
- BiGG EX_ttdcrn_e (Exchange reaction for myristoyl carnitine): Tetradecanoyl carnitine [model boundary] = Tetradecanoyl carnitine [extracellular]
- BiGG TDCRNe (Transport of myristoyl carnitine into extra cellular space): Tetradecanoyl carnitine [extracellular] = Tetradecanoyl carnitine [cytosol]
- BiGG TTDCRNt (Transport into the mitochondria (carnitine)): Tetradecanoyl carnitine [mitochondrion] = Tetradecanoyl carnitine [cytosol]
- VMH TDCRNe: tetradecanoyl carnitine [cytosol] => tetradecanoyl carnitine [extracellular]
- VMH TTDCRNt: tetradecanoyl carnitine [cytosol] => tetradecanoyl carnitine [mitochondrion]
- VMH TTDCRNtr: tetradecanoyl carnitine [extracellular] => tetradecanoyl carnitine [cytosol]
